Glycosphingolipid biosynthesis - neo-lactoseries in Arabidopsis thaliana
Subsystem of OptFlux repository model AraGEM, a genome-scale metabolic model of Arabidopsis thaliana. It holds 7 reactions and 22 genes.

reaction | equation | compartment | EC | gene rule | PMID
galactoside 2-alpha-L-fucosyltransferase / xyloglucan alpha-(1,2)-fucosyltransferase (FUT1) (FT1) | GDP-L-fucose + Paragloboside <-> GDP + IV2Fuc-nLc4Cer | cytosol | 2.4.1.69 | FT1 [AT2G03220] | -
galactoside 2-alpha-L-fucosyltransferase / xyloglucan alpha-(1,2)-fucosyltransferase (FUT1) (FT1) | GDP-L-fucose + nLc5Cer <-> GDP + Type II B antigen | cytosol | 2.4.1.- | CALS1 [AT1G05570] or AT1G11880 or AT1G14070 or FUT6 [AT1G14080] or EBS3 [AT1G16900] or EBS1 [AT1G71220] or FUT13 [AT1G71990] or AT1G78800 or FUT2 [AT2G03210] or CALS5 [AT2G13680] or FUT10 [AT2G15350] or FUT5 [AT2G15370] or LEW3 [AT2G40190] or AT2G44660 or GAUT9 [AT3G02350] or QUA1 [AT3G25140] or SQD2 [AT5G01220] or ALG10 [AT5G02410] or AT5G14850 or PNT1 [AT5G22130] or AT5G38460 | -
galactoside 2-alpha-L-fucosyltransferase / xyloglucan alpha-(1,2)-fucosyltransferase (FUT1) (FT1) | GDP-L-fucose + G00057 <-> GDP + Type IIIH glycolipid | cytosol | 2.4.1.69 | FT1 [AT2G03220] | -
galactoside 2-alpha-L-fucosyltransferase / xyloglucan alpha-(1,2)-fucosyltransferase (FUT1) (FT1) | GDP-L-fucose + nLc6Cer <-> GDP + VI2Fuc-nLc6 | cytosol | 2.4.1.69 | FT1 [AT2G03220] | -
galactoside 2-alpha-L-fucosyltransferase / xyloglucan alpha-(1,2)-fucosyltransferase (FUT1) (FT1) | GDP-L-fucose + G00073 <-> GDP + G00074 | cytosol | 2.4.1.69 | FT1 [AT2G03220] | -
galactoside 2-alpha-L-fucosyltransferase / xyloglucan alpha-(1,2)-fucosyltransferase (FUT1) (FT1) | GDP-L-fucose + iso-nLc8Cer <-> GDP + Monofucosyllactoisooctaosylceramide | cytosol | 2.4.1.69 | FT1 [AT2G03220] | -
galactoside 2-alpha-L-fucosyltransferase / xyloglucan alpha-(1,2)-fucosyltransferase (FUT1) (FT1) | GDP-L-fucose + Monofucosyllactoisooctaosylceramide <-> GDP + G00079 | cytosol | 2.4.1.69 | FT1 [AT2G03220] | -